Organism: Homo sapiens
Source: CellChatDB complex, pathway

Members (6):
SDC1, SDC4, TNC, TNN, TNR, TNXB

Category: TENASCIN